RHEA:61340: ethylmalonyl-CoA decarboxylase

Enzyme classification: EC 4.1.1.94, ethylmalonyl-CoA decarboxylase
Equation: (S)-methylmalonyl-CoA + H(+) = propanoyl-CoA + CO2
Left side:
- (S)-methylmalonyl-CoA [(S)-methylmalonyl-CoA(5−)]: CHEBI:57327; formula C25H35N7O19P3S, charge -5; SMILES C[C@@H](C(=O)[O-])C(=O)SCCNC(=O)CCNC(=O)[C@H](O)C(C)(C)COP(=O)([O-])OP(=O)([O-])OC[C@H]1O[C@@H](n2cnc3c(N)ncnc32)[C@H](O)[C@@H]1OP(=O)([O-])[O-]
- H(+) [hydron]: CHEBI:15378; formula H, charge 1; SMILES [H+]
Right side:
- propanoyl-CoA [propionyl-CoA(4−)]: CHEBI:57392; formula C24H36N7O17P3S, charge -4; SMILES CCC(=O)SCCNC(=O)CCNC(=O)[C@H](O)C(C)(C)COP(=O)([O-])OP(=O)([O-])OC[C@H]1O[C@@H](n2cnc3c(N)ncnc32)[C@H](O)[C@@H]1OP(=O)([O-])[O-]
- CO2 [carbon dioxide]: CHEBI:16526; formula CO2, charge 0; SMILES O=C=O
Reaction SMILES (left to right): C[C@@H](C(=O)[O-])C(=O)SCCNC(=O)CCNC(=O)[C@H](O)C(C)(C)COP(=O)([O-])OP(=O)([O-])OC[C@H]1O[C@@H](N2C=NC3=C2N=CN=C3N)[C@H](O)[C@@H]1OP(=O)([O-])[O-].[H+]>>CCC(=O)SCCNC(=O)CCNC(=O)[C@H](O)C(C)(C)COP(=O)([O-])OP(=O)([O-])OC[C@H]1O[C@@H](N2C=NC3=C2N=CN=C3N)[C@H](O)[C@@H]1OP(=O)([O-])[O-].O=C=O
Status: approved, chemically balanced.
Gene Ontology function: GO:0004492 methyl/ethyl malonyl-CoA decarboxylase activity
Cross-references: MetaCyc METHYLMALONYL-COA-DECARBOXYLASE-RXN; KEGG R00923

Enzymes curated in Swiss-Prot (9 proteins, 9 organisms):
- Mus musculus (Mouse): Echdc1, Ethylmalonyl-CoA decarboxylase (Q9D9V3; physiological direction left-to-right; experimental; PMID:22016388)
- Bos taurus (Bovine): ECHDC1, Ethylmalonyl-CoA decarboxylase (Q2HJD5; physiological direction left-to-right; by similarity)
- Danio rerio (Zebrafish) (Brachydanio rerio): echdc1, Ethylmalonyl-CoA decarboxylase (F1R6N4; physiological direction left-to-right; by similarity)
- Gallus gallus (Chicken): ECHDC1, Ethylmalonyl-CoA decarboxylase (F1NB38; physiological direction left-to-right; by similarity)
- Homo sapiens (Human): ECHDC1, Ethylmalonyl-CoA decarboxylase (Q9NTX5; physiological direction left-to-right; by similarity)
- Pongo abelii (Sumatran orangutan) (Pongo pygmaeus abelii): ECHDC1, Ethylmalonyl-CoA decarboxylase (Q5R4W0; physiological direction left-to-right; by similarity)
- Rattus norvegicus (Rat): Echdc1, Ethylmalonyl-CoA decarboxylase (Q6AYG5; physiological direction left-to-right; by similarity)
- Xenopus laevis (African clawed frog): echdc1, Ethylmalonyl-CoA decarboxylase (Q5HZQ8; physiological direction left-to-right; by similarity)
- Xenopus tropicalis (Western clawed frog) (Silurana tropicalis): echdc1, Ethylmalonyl-CoA decarboxylase (Q28C91; physiological direction left-to-right; by similarity)

Literature: PMID:22016388
